Category: Cobalamin
Organism: Homo sapiens
Source: UniProt keyword, keyword

Members (5):
1. CUBN, LMBRD1, MMACHC, MMUT, MTR